Thymidylate kinase (tmk, PA2962); also called Thymidine monophosphate kinase, dTMP kinase, TMPK

Organism: Pseudomonas aeruginosa PAO1
General function: Involved in thymidylate kinase activity
Specific function: Catalyzes the reversible phosphorylation of deoxythymidine monophosphate (dTMP) to deoxythymidine diphosphate (dTDP), using ATP as its preferred phosphoryl donor. Situated at the junction of both de novo and salvage pathways of deoxythymidine triphosphate (dTTP) synthesis, is essential for DNA synthesis and cellular growth

Metabolites:
5-Thymidylic acid; Adenosine triphosphate; ADP; dTDP; dUDP; dUMP

Gene Ontology:
Function: adenyl nucleotide binding; adenyl ribonucleotide binding; ATP binding; binding; catalytic activity; nucleoside binding; phosphotransferase activity, phosphate group as acceptor; purine nucleoside binding; thymidylate kinase activity; transferase activity; transferase activity, transferring phosphorus-containing groups
Process: cellular nitrogen compound metabolic process; dTDP biosynthetic process; metabolic process; nitrogen compound metabolic process; nucleobase, nucleoside and nucleotide metabolic process; nucleobase, nucleoside, nucleotide and nucleic acid metabolic process; nucleoside phosphate metabolic process; nucleotide metabolic process; pyrimidine deoxyribonucleoside diphosphate biosynthetic process; pyrimidine nucleoside diphosphate biosynthetic process; pyrimidine nucleotide biosynthetic process; pyrimidine nucleotide metabolic process